# yttP

Organism: Bacillus subtilis 168
Source: DBTBS 4.1

Genes
Genes Synonyms Direction Genome position Function COG ID
yttP
- 3032417..3033040 COG1309K

Operon evidence: upstream and downstream gene are on the opposite strand
Reference:

Promoters

Binding factor Regulation Location Absolute position Binding seq.(cis-element) Experimental evidence
PhoP Positive ND ND ND Pragai Z, et al. (2002): DB
Spo0A Positive ND ND ND Molle V, et al. (2003): GS CH

Terminator

Terminator sequence Absolute position Position from stop codon Free energy [kcal/mol] Downstream of
TCAGACCCAAACACAAGCGGGATCTTCTTTTGCTTCGCT
     >>>          <<<
3032342..3032357
60..75
-5.6
yttP
